Caption: The first proposed mechanism involves the NO/cGMP pathway: Activation of the endothelial M3 receptor by ACh induces an influx of [Ca2+]i. Following interaction with CaM (calmodulin), Ca2+ activates eNOS and release of NO. NO causes relaxation by interacting with the haem group of the enzyme, sGC, which then mediates the formation of cyclic guanosine monophosphate (cGMP) and activation of protein kinase G (PKG) that relaxes the VSMC. The second vasodilator mechanism is via the arachidonic acid (AA) metabolites synthesized through the CYP450 oxygenase pathway: The increase in [Ca2+]i elicits translocation of phospholipase A2 (PLA2) to the membrane and its major hydrolysis product is AA, which can be metabolized by CYP450 oxygenase to EETs. The EETs function as messenger molecules that modulate gap junctions (GJ) to spread the conductance to the VSMC. EETs may also directly activate a channel/receptor on the VSMC to hyperpolarize and dilate the vessel. The third signalling pathway involves the AA metabolites generated via the LOX pathway: It is hypothesized that LOX and/or its metabolites, namely THETA and HEETA do not pass the GJ as EDHF per se but activate GJ to hyperpolarize the VSMC. The forth key players are the gap junctions. The fifth proposed mechanism involves the active participation of the Kir and Kv1.6 channels: It is hypothesized that both Kir and Kv1.6 channels on the VSMC are activated by the increase in extracellular K+ resulting in hyperpolarization and vasodilation. The precise identity of the putative channel(s) on the endothelial cells that is activated and opened for K+ efflux for hyperpolarization to occur is unknown. Question marks represent unknown receptors that are yet to be identified. Blockers and inhibitors are indicated in red boxes. Green arrows indicate the activation of the gap junctions and downstream receptor(s). Blue solid arrows show potential pathways for transfer of hyperpolarization from the endothelium to the smooth muscle cells. Blue quadrangular point arrow indicates the hypothesized transfer of hyperpolarization via an unknown receptor on the VSMC.
Paper: The Gatekeepers in the Mouse Ophthalmic Artery: Endothelium-Dependent Mechanisms of Cholinergic Vasodilation. Caroline Manicam, et al. Sci Rep. 2016;6:20322. PMC4735817, F9
Pathway figure: Gatekeepers in the Mouse Ophthalmic Artery: Endothelium-Dependent Mechanisms of Cholinergic Vasodilation
